angptl3 (ZFIN:ZDB-GENE-010817-3)
GO-CAM causal activity model. Organism: Danio rerio.

Annotated activities:
- angptl3 acts causally upstream of or within lipid metabolic process [mutant phenotype: PMID 24685482]
- angptl3 acts causally upstream of or within hepatocyte proliferation [mutant phenotype: PMID 24685482]
- angptl3 acts causally upstream of or within liver development [mutant phenotype: PMID 24685482]